Ionophores
Mus musculus, Comparative Toxicogenomics Database, MeSH D007476

Ionophores results in decreased activity of protein:
- Slc18a1 (PMID 21712771)
